L-glutamate:2-oxo acid aminotransferase
KEGG reaction R01339

Equation:
2-Oxo acid + L-Glutamate <=> alpha-Amino acid + 2-Oxoglutarate

Compounds:
L-Glutamate (C00025, C5H9NO4)
2-Oxoglutarate (C00026, C5H6O5)
2-Oxo acid (C00161, C2HO3R)
alpha-Amino acid (C05167, C2H4NO2R)

Substrate-product pairs:
L-Glutamate / 2-Oxoglutarate (RC00006)
2-Oxo acid / alpha-Amino acid (RC00025)
L-Glutamate / alpha-Amino acid (RC02854)

Comment:
aminotransferases(sub-subclass EC 2.6.1), general reaction
